EIF1B (eukaryotic translation initiation factor 1B)
Signalling relations curated in SPIKE. Organism: Homo sapiens.

Interacts with: FSCN1 (Y2H) [PMID 17145710]; EEF1B2 (Y2H) [PMID 17145710]; ACP1 (Y2H) [PMID 17145710]; SHMT2 (Y2H) [PMID 17145710, 17353931]; MTDH (Y2H) [PMID 17145710]; ACTR2 (Y2H) [PMID 17145710]; TKT (Y2H) [PMID 17145710]; PSME3 (Y2H) [PMID 17145710]; ELOC (Y2H) [PMID 17145710, 17353931]; TBCA (Y2H) [PMID 17145710]; EIF3L (Y2H) [PMID 17145710, 17353931]; DSTN (Y2H) [PMID 17145710]; SRP14 (Y2H) [PMID 17145710]; SSR4 (Y2H) [PMID 17145710]; AHCY (Y2H) [PMID 17145710]; CSNK2B (Y2H) [PMID 17145710]; MIF (Y2H) [PMID 17145710]; UCHL5 (Y2H) [PMID 17145710]; VAMP3 (Y2H) [PMID 17145710]; DDT (Y2H) [PMID 17145710]; AASDHPPT (Y2H) [PMID 17145710]; PDLIM1 (Y2H) [PMID 17145710]; PDCD5 (Y2H) [PMID 17145710]; UBAC1 (Y2H) [PMID 17145710]; STRAP (Y2H) [PMID 17145710]
Interacts with: CBR1 (Y2H) [PMID 17145710]; SEC11A (Y2H) [PMID 17145710]; EIF3K (Y2H) [PMID 17145710]; ACAT2 (Y2H) [PMID 17145710]; PFDN2 (Y2H) [PMID 17145710]; PFDN4 (Y2H) [PMID 17145710]; PSMD6 (Y2H) [PMID 17145710]; PCBP1 (Y2H) [PMID 17145710]; PCNA (Y2H) [PMID 17145710]; PCMT1 (Y2H) [PMID 17145710, 17353931]; OAT (Y2H) [PMID 17145710]; FUS (Y2H) [PMID 17145710]; MYL6 (Y2H) [PMID 17145710]; NUDCD2 (Y2H) [PMID 17145710]; FABP5 (Y2H) [PMID 17145710]; F8 (Y2H) [PMID 17145710]; CAPZA1 (Y2H) [PMID 17145710]; FAU (Y2H) [PMID 17145710]; ATP5PO (Y2H) [PMID 17145710]; SAR1A (Y2H) [PMID 17145710]; ACAT1 (Y2H) [PMID 17145710, 17353931]; PARD3 (Y2H) [PMID 17145710]; TPM3 (Y2H) [PMID 17145710]; TPT1 (Y2H) [PMID 17145710]; TP53BP1 (Y2H) [PMID 17145710]
Interacts with: GAPDH (Y2H) [PMID 17145710]; ACTR3 (Y2H) [PMID 17145710, 17353931]; GDI2 (Y2H) [PMID 17145710]; TXN (Y2H) [PMID 17145710]; TSN (Y2H) [PMID 17145710]; MXRA5 (Y2H) [PMID 17145710]; HMGB2 (Y2H) [PMID 17145710]; EEF1D (Y2H) [PMID 17145710]; YARS1 (Y2H) [PMID 17145710, 17353931]; LARP1 (Y2H) [PMID 17145710]; EIF3M (Y2H) [PMID 17145710, 17353931]; TAGLN2 (Y2H) [PMID 17145710, 17353931]; PIN1 (Y2H) [PMID 17145710]; CALR (Y2H) [PMID 17145710]; EIF3A (Y2H) [PMID 17145710, 17353931]; EIF3H (Y2H) [PMID 17145710, 17353931]; EIF3I (Y2H) [PMID 17145710, 17353931]; EIF3D (Y2H) [PMID 17145710, 17353931]; EIF3F (Y2H) [PMID 17145710, 17353931]; EIF3G (Y2H) [PMID 17145710, 17353931]; RAB7A (Y2H) [PMID 17145710]; PPP2R1A (Y2H) [PMID 17145710]; ANXA2 (Y2H) [PMID 17145710]; PLS3 (Y2H) [PMID 17145710]; CDC37 (Y2H) [PMID 17145710]
Interacts with: CKMT1B (Y2H) [PMID 17145710]; POLR2H (Y2H) [PMID 17145710]; PSMD13 (Y2H) [PMID 17145710]; PSMA7 (Y2H) [PMID 17145710]; PSMA6 (Y2H) [PMID 17145710]; PSMB7 (Y2H) [PMID 17145710]; PSMB3 (Y2H) [PMID 17145710]; PSMA2 (Y2H) [PMID 17145710]; PSMA3 (Y2H) [PMID 17145710]; FTSJ1 (Y2H) [PMID 17145710]; APEX1 (Y2H) [PMID 17145710]; UBE2I (Y2H) [PMID 17145710]; UBE2D1 (Y2H) [PMID 17145710]; UBE2V2 (Y2H) [PMID 17145710]; UBE2L3 (Y2H) [PMID 17145710]; UCHL1 (Y2H) [PMID 17145710]; CMPK1 (Y2H) [PMID 17145710]; EIF4H (Y2H) [PMID 17145710]; EEF1E1 (Y2H) [PMID 17145710]; TSR1 (Y2H) [PMID 17145710, 17353931]; COPZ1 (Y2H) [PMID 17145710]; ECHS1 (Y2H) [PMID 17145710]; AK2 (Y2H) [PMID 17145710]; REXO2 (Y2H) [PMID 17145710]; PGRMC1 (Y2H) [PMID 17145710]
Interacts with: ARPC4 (Y2H) [PMID 17145710]; EIF3E (Y2H) [PMID 17145710, 17353931]; NUDT21 (Y2H) [PMID 17145710]; NAA50 (Y2H) [PMID 17145710]; VEPH1 (Y2H) [PMID 17145710]; PAICS (Y2H) [PMID 17145710]; NUDC (Y2H) [PMID 17145710]; HPRT1 (Y2H) [PMID 17145710, 17353931]; SEPHS1 (Y2H) [PMID 17145710]; RPL35 (Y2H) [PMID 17145710]; EIF1AX (Y2H) [PMID 17145710]; PRMT1 (Y2H) [PMID 17145710]; MAPRE1 (Y2H) [PMID 17145710]; ATP5F1D (Y2H) [PMID 17145710]; RBBP4 (Y2H) [PMID 17145710]; CALM1 (Y2H) [PMID 17145710]; RANBP1 (Y2H) [PMID 17145710]; CDKN2A (Y2H) [PMID 17145710]; KCTD12 (Y2H) [PMID 17145710]; RPS3A (Y2H) [PMID 17145710, 17353931]; RPS16 (Y2H) [PMID 17145710]; RPS14 (Y2H) [PMID 17145710]; RPS11 (IP) [PMID 17353931]; RPS10 (Y2H) [PMID 17145710]; RPS9 (Y2H) [PMID 17145710, 17353931]
Interacts with: RPS29 (Y2H) [PMID 17145710, 17353931]; RPS26 (Y2H) [PMID 17145710]; RPS28 (Y2H) [PMID 17145710]; RPS19 (Y2H) [PMID 17145710]; RPA3 (Y2H) [PMID 17145710, 17353931]; RPL18A (Y2H) [PMID 17145710]; RPL22 (Y2H) [PMID 17145710]; RPL26 (Y2H) [PMID 17145710]; RPL32 (Y2H) [PMID 17145710]; RPL29 (Y2H) [PMID 17145710]; CACYBP (Y2H) [PMID 17145710]; MRPL43 (Y2H) [PMID 17145710]; ERH (Y2H) [PMID 17145710, 17353931]; EWSR1 (Y2H) [PMID 17145710]; ETFA (Y2H) [PMID 17145710]; EIF2S1 (Y2H) [PMID 17145710, 17353931]; EIF2S3 (Y2H) [PMID 17145710, 17353931]